Reaction: H+ + NADPH + O2 + Columbianetin <-> H2O + NADP+ + Acetone + Angelicin (SABIO-RK)

Pastinaca sativa: angelicin synthase (EC 1.14.14.148), CYP71AJ4 (C0SJS3). Source: Isolation and functional characterization of CYP71AJ4 encoding for the first P450 monooxygenase of angular furanocoumarin biosynthesis (PMID 19098286).
  - NADPH + Columbianetin + O2 + H+ => NADP+ + Angelicin + Acetone + H2O; tissue leaf